An overview of homocysteine metabolism and the transsulfuration pathway
Targeted Metabolomics With Ultraperformance Liquid Chromatography–Mass Spectrometry (UPLC-MS) Highlights Metabolic Differences in Healthy and Atopic Staffordshire Bull Terriers Fed Two Different Diets, A Pilot Study. Robin Moore, et al. Front Vet Sci. 2020;7:554296. PMC7653775, Figure 7

An overview of homocysteine metabolism and the transsulfuration pathway. CBS, cystathione-beta synthase; MeSe, methionine synthase; THF, tetrahydrofolate (Figure uploaded by radio89 and labeled for reuse. https://commons.wikimedia.org/wiki/File:Choline_metabolism-en.svg. Image modified to present all terms in English).

Possible Homo sapiens genes, matched automatically to the figure's text: PEMT, AHCY, CHAT, CBS, CTH
